NOSIP (nitric oxide synthase interacting protein)
Signalling relations curated in SPIKE. Organism: Homo sapiens.

Upstream: ATM regulates (effect not stated) NOSIP by phosphorylation [Matsuoka 2007, PMID 17525332]
Interacts with: BCAR3 (Y2H) [PMID 17145710, 17353931]